Reactions recorded in ECMDB (Escherichia coli K-12 MG1655)

Hexadecanoyl-[acp] + NAD <=> trans-Hexadec-2-enoyl-[acp] + NADH + Hydrogen ion (R04969)
Uroporphyrinogen I <=> Coproporphyrinogen I + 4 Carbon dioxide (R04972)
Bilirubin diglucuronide + 2 Water + 3 Reduced acceptor <=> D-Urobilinogen + 2 D-Glucuronic acid + 3 Acceptor (R04979)
Flavin Mononucleotide + Hydrogen ion + NADH => FMNH + NAD (R05705; PMID 21988831)
2-Polyprenylphenol + Carbon dioxide + 4-Hydroxy-3-polyprenylbenzoate <=> 4-Hydroxy-3-polyprenylbenzoate + 2-Polyprenylphenol (R04985)
3-Octaprenyl-4-hydroxybenzoate <=> 2-Octaprenylphenol + Carbon dioxide (R04986)
2-Octaprenylphenol + Oxygen + NADPH + Hydrogen ion <=> 2-Octaprenyl-6-hydroxyphenol + NADP + Water (R04987)
2-Octaprenyl-6-hydroxyphenol + S-Adenosylmethionine <=> 2-Octaprenyl-6-methoxyphenol + S-Adenosylhomocysteine (R04988)
2-Octaprenyl-6-methoxyphenol + Oxygen + NADPH <=> 2-octaprenyl-6-methoxy-1,4-benzoquinone + NADP + Water (R04989)
2-octaprenyl-6-methoxy-1,4-benzoquinone + S-Adenosylmethionine <=> 2-octaprenyl-3-methyl-6-methoxy-1,4-benzoquinone + S-Adenosylhomocysteine (R04990)
2-Demethylmenaquinone 8 + S-Adenosylmethionine <=> Menaquinone + S-Adenosylhomocysteine (R04993)
cis-beta-D-Glucosyl-2-hydroxycinnamate + Water <=> cis-2-Hydroxycinnamate + D-Glucose (R04998)
all-trans-Polyprenyl diphosphate + 4-Hydroxybenzoic acid + Geranyl-PP <=> 4-Hydroxy-3-polyprenylbenzoate + Pyrophosphate (R05000)
Undecaprenyl-diphospho-N-acetylmuramoyl-L-alanyl-D-glutamyl-meso-2,6-diaminopimeloyl-D-alanyl-D-alanine + Uridine diphosphate-N-acetylglucosamine <=> Undecaprenyl-diphospho-N-acetylmuramoyl-(N-acetylglucosamine)-L-alanyl-D-glutamyl-meso-2,6-diaminopimeloyl-D-alanyl-D-alanine + Uridine 5'-diphosphate (R05032)
(3R)-3-Hydroxyacyl-[acyl-carrier protein] => But-2-enoyl-[acyl-carrier protein] + Water (PMID 21988831)
Formamidopyrimidine nucleoside triphosphate + Water <=> 2,5-Diaminopyrimidine nucleoside triphosphate + Formic acid (R05046)
2,5-Diaminopyrimidine nucleoside triphosphate <=> 2,5-Diamino-6-(5'-triphosphoryl-3',4'-trihydroxy-2'-oxopentyl)-amino-4-oxopyrimidine (R05048)
N2-Succinyl-L-glutamic acid 5-semialdehyde + NAD + Water <=> N-Succinyl-L-glutamate + NADH + Hydrogen ion (R05049)
L-erythro-4-Hydroxyglutamate + NADH + Hydrogen ion <=> L-4-Hydroxyglutamate semialdehyde + NAD + Water (R05051)
L-erythro-4-Hydroxyglutamate + alpha-Ketoglutarate <=> D-4-Hydroxy-2-oxoglutarate + L-Glutamate (R05052)
(S)-3-Hydroxyisobutyrate + NAD <=> (S)-Methylmalonic acid semialdehyde + NADH + Hydrogen ion (R05066)
(R) 2,3-Dihydroxy-3-methylvalerate + NADP <=> (R)-3-Hydroxy-3-methyl-2-oxopentanoate + NADPH + Hydrogen ion (R05068)
2-Aceto-2-hydroxy-butyrate <=> (R)-3-Hydroxy-3-methyl-2-oxopentanoate (R05069)
(R) 2,3-Dihydroxy-3-methylvalerate <=> 3-Methyl-2-oxovaleric acid + Water (R05070)
(S)-2-Acetolactate <=> 3-Hydroxy-3-methyl-2-oxobutanoic acid (R05071)
(R)-3-hydroxy-cis-myristol-7-eoyl-[acyl-carrier protein] => Water + trans-3-cis-7-myristoleoyl-[acyl-carrier protein] (PMID 21988831)
KDO-lipid IV(A) + CMP-3-Deoxy-D-manno-octulosonate <=> Di[3-deoxy-D-manno-octulosonyl]-lipid IV(A) + Cytidine monophosphate (R05074)
KDO2-Lipid A + Acyl-carrier protein + Tetradecanoyl-[acp] + Lauroyl-KDO2-lipid IV(A) <=> Tetradecanoyl-[acp] + Lauroyl-KDO2-lipid IV(A) + Acyl-carrier protein (R05075)
O-Phospho-4-hydroxy-L-threonine + alpha-Ketoglutarate <=> 2-Oxo-3-hydroxy-4-phosphobutanoic acid + L-Glutamate (R05085)
O-Phospho-4-hydroxy-L-threonine + Water <=> 4-Hydroxy-L-threonine + Phosphate (R05086)
Protein N(pi)-phospho-L-histidine + Arbutin <=> Protein histidine + Arbutin 6-phosphate (R05132)
Arbutin 6-phosphate + Water <=> Hydroquinone + beta-D-Glucose 6-phosphate (R05133)
Salicin 6-phosphate + Water <=> Salicyl alcohol + beta-D-Glucose 6-phosphate (R05134)
Guanosine 2',3'-cyclic phosphate + Water <=> Guanosine 3'-phosphate (R05135)
Biotinyl-5'-AMP + Apo-[carboxylase] <=> Adenosine monophosphate + Holo-[carboxylase] (R05145)
(R)-3-hydroxy-cis-vacc-11-enoyl-[acyl-carrier protein] => Water + trans-3-cis-11-vacceoyl-[acyl-carrier protein] (PMID 21988831)
Lauroyl-KDO2-lipid IV(A) + Acyl-carrier protein + Dodecanoyl-[acyl-carrier protein] + KDO(2)-lipid IV(A) <=> Dodecanoyl-[acyl-carrier protein] + Di[3-deoxy-D-manno-octulosonyl]-lipid IV(A) + Lauroyl-KDO2-lipid IV(A) + Acyl-carrier protein (R05146)
Adenosine triphosphate + Nitrogen + 6 Reduced flavodoxin + Water <=> Phosphate + ADP + 6 Oxidized flavodoxin + 2 Ammonia (R05186)
1,4-alpha-D-glucan + D-Glucose <=> D-Maltose (R05196)
Protein N(pi)-phospho-L-histidine + N-Acetyl-D-glucosamine <=> Protein histidine + N-Acetyl-D-Glucosamine 6-Phosphate (R05199)
Cob(I)yrinate a,c diamide + Adenosine triphosphate <=> Adenosyl cobyrinate a,c diamide + Triphosphate (R05220)
Adenosyl cobinamide + Adenosine triphosphate <=> Adenosyl cobinamide phosphate + ADP (R05221)
Adenosyl cobinamide phosphate + Guanosine triphosphate <=> Adenosylcobinamide-GDP + Pyrophosphate (R05222)
Adenosylcobalamin + Guanosine monophosphate <=> Adenosylcobinamide-GDP + N1-(alpha-D-ribosyl)-5,6-dimethyl-benzimidazole (R05223)
trans-3-Chloro-2-propene-1-ol + NAD <=> trans-3-Chloroallyl aldehyde + NADH + Hydrogen ion (R05233)
(R)-3-Hydroxydecanoyl-[acyl-carrier protein] => Water + trans-Dec-2-enoyl-[acyl-carrier protein] (PMID 21988831)
cis-3-Chloro-2-propene-1-ol + NAD <=> cis-3-Chloroallyl aldehyde + NADH + Hydrogen ion (R05234)
4-Chlorobiphenyl + Oxygen + NADH + Hydrogen ion <=> cis-2,3-Dihydro-2,3-dihydroxy-4'-chlorobiphenyl + NAD (R05261)
4-Chlorobiphenyl + Oxygen + NADPH + Hydrogen ion <=> cis-2,3-Dihydro-2,3-dihydroxy-4'-chlorobiphenyl + NADP (R05262)
Biphenyl + Oxygen + NADH + Hydrogen ion <=> cis-2,3-Dihydro-2,3-dihydroxybiphenyl + NAD (R05263)
Biphenyl + Oxygen + NADPH + Hydrogen ion <=> cis-2,3-Dihydro-2,3-dihydroxybiphenyl + NADP (R05264)
4-Nitrocatechol + Oxygen + 3 Hydrogen ion <=> Benzene-1,2,4-triol + Nitrite + Water (R05265)
Propanal + Pyruvic acid <=> 4-Hydroxy-2-oxohexanoic acid (R05298)
Taurine + alpha-Ketoglutarate + Oxygen <=> Sulfite + Aminoacetaldehyde + Succinic acid + Carbon dioxide (R05320)
Acetyl-CoA + alpha-D-Glucosamine 1-phosphate <=> Coenzyme A + Glucosamine-1P (R05332)
(R)-3-Hydroxyhexanoyl-[acyl-carrier protein] => Water + trans-Hex-2-enoyl-[acyl-carrier protein] (PMID 21988831)
4-Sulfolactone + Water <=> HSO3- + 2-Maleylacetate + Hydrogen ion (R05420)
Ethylbenzene + Oxygen + NADH + Hydrogen ion <=> cis-1,2-Dihydro-3-ethylcatechol + NAD (R05440)
Benzoyl acetyl-CoA + Coenzyme A <=> Benzoyl-CoA + Acetyl-CoA (R05506)
Protoanemonin + Water <=> cis-Acetylacrylate (R05510)